MNXR153192: chlorophyll synthase

Reaction: geranylgeranyl chlorophyll a (MNXM1107452) + diphosphate (MNXM11) = H(+) (MNXM1) + (2E,6E,10E)-geranylgeranyl diphosphate (MNXM728266) + chlorophyllide a (MNXM735407)
Mass and charge balanced.
EC numbers: 2.5.1.62 (chlorophyll synthase)

The same reaction in each source database:
- MetaCyc RXN-7663: H+ + chlorophyllide a + geranylgeranyl diphosphate => geranylgeranyl chlorophyll a + diphosphate
